OptFlux repository model iVW583: Lysine biosynthesis
Organism: an organism that the file does not name
14 reactions and 14 genes.

reaction | equation | compartment | EC | gene rule | PMID
840: dihydrodipicolinate synthase | ASPSA + PYR => DIHYDRODIPICOLINATE | cytoplasm | 4.2.1.52 | Contig2126.orf26 | -
828: dihydrodipicolinate reductase | DIHYDRODIPICOLINATE + NADH + NADPH => NAD + NADP + TETRAHYDRODIPICOLINATE | cytoplasm | 1.3.1.26 | Contig1658.orf2 | -
829: 2,3,4,5- tetrahydropyridine-2,6-dicarboxylate N-succinyltransferase | SUCCOA + TETRAHYDRODIPICOLINATE <=> COA + SAOPIM | cytoplasm | 2.3.1.117 | Contig1579.orf4 | -
830: succinyldiaminopimelate transaminase | GLU + SAOPIM => AKG + SDAPIM | cytoplasm | 2.6.1.17 | Contig1476.orf6 | -
834: L-lysine 6-transaminase | AKG + LYS <=> AMASA + GLU | cytoplasm | 2.6.1.36 | Contig2120.orf9 | -
831: succinyldiaminopimelate transaminase | GLU + SAOPIM => AKG + SDAPIM | cytoplasm | 2.6.1.17 | Contig1564.orf4 | -
835: succinyl-diaminopimelate desuccinylase | SDAPIM => DAPIM + SUCC | cytoplasm | 3.5.1.18 | Contig1579.orf2 | -
841: diaminopimelate epimerase | DAPIM <=> MDAPIM | cytoplasm | 5.1.1.7 | Contig1555.orf3 | -
836: diaminopimelate decarboxylase | MDAPIM => CO2 + LYS | cytoplasm | 4.1.1.20 | Contig865.orf1 | -
837: diaminopimelate decarboxylase | MDAPIM => CO2 + LYS | cytoplasm | 4.1.1.20 | Contig1352.orf3 | -
838: diaminopimelate decarboxylase | MDAPIM => CO2 + LYS | cytoplasm | 4.1.1.20 | Contig1977.orf1 | -
839: diaminopimelate decarboxylase | MDAPIM => CO2 + LYS | cytoplasm | 4.1.1.20 | Contig2080.orf14 | -
832: succinyldiaminopimelate transaminase | GLU + SAOPIM => AKG + SDAPIM | cytoplasm | 2.6.1.17 | Contig1784.orf2 | -
833: succinyldiaminopimelate transaminase | GLU + SAOPIM => AKG + SDAPIM | cytoplasm | 2.6.1.17 | Contig1888.orf2 | -

Genes: Contig1658.orf2, Contig1579.orf4, Contig1476.orf6, Contig1564.orf4, Contig1784.orf2, Contig1888.orf2, Contig2120.orf9, Contig1579.orf2, Contig865.orf1, Contig1352.orf3, Contig1977.orf1, Contig2080.orf14, Contig2126.orf26, Contig1555.orf3